MNXR203245: reaction in the MetaNetX namespace

Reaction: acetyl-CoA + sartorypyrone F = sartorypyrone G + CoA
Mass and charge balanced.
Compounds:
- acetyl-CoA (MNXM1104266; chebi:57288), C23H34N7O17P3S, charge -4, SMILES CC(=O)SCCNC(=O)CCNC(=O)[C@H](O)C(C)(C)COP(=O)([O-])OP(=O)([O-])OC[C@H]1O[C@@H](N2C=NC3=C2N=CN=C3N)[C@H](O)[C@@H]1OP(=O)([O-])[O-]
- sartorypyrone F (MNXM1411818; chebi:231739), C26H38O4, charge 0, SMILES C=C1CC[C@H]2C(C)(C)[C@@H](O)CC[C@]2(C)[C@H]1CC/C(C)=C/CC1=C(O)C=C(C)OC1=O
- sartorypyrone G (MNXM1411819; chebi:231741), C28H40O5, charge 0, SMILES C=C1CC[C@H]2C(C)(C)[C@@H](OC(C)=O)CC[C@]2(C)[C@H]1CC/C(C)=C/CC1=C(O)C=C(C)OC1=O
- CoA (MNXM727276; chebi:57287), C21H32N7O16P3S, charge -4, SMILES CC(C)(COP(=O)([O-])OP(=O)([O-])OC[C@H]1O[C@@H](N2C=NC3=C2N=CN=C3N)[C@H](O)[C@@H]1OP(=O)([O-])[O-])[C@@H](O)C(=O)NCCC(=O)NCCS

The same reaction in each source database:
- Rhea 80879: sartorypyrone F + acetyl-CoA = sartorypyrone G + CoA
